Angiotensin-converting enzyme (gene ACE, UniProt P12821, HMDBP01710, locus 17q23.3); also called ACE, Angiotensin-converting enzyme, soluble form, CD143 antigen, Dipeptidyl carboxypeptidase I, Kininase II

Organism: Homo sapiens
EC: 3.4.15.1
Location: Cell membrane; Single-pass type I membrane protein
General function: Involved in metallopeptidase activity
Specific function: Converts angiotensin I to angiotensin II by release of the terminal His-Leu, this results in an increase of the vasoconstrictor activity of angiotensin. Also able to inactivate bradykinin, a potent vasodilator. Has also a glycosidase activity which releases GPI-anchored proteins from the membrane by cleaving the mannose linkage in the GPI moiety
Domains: Peptidase_M2 (PF01401)

Pathways
Angiotensin Metabolism (SMP00587); Benazepril Action Pathway (SMP00145); Benazepril Metabolism Pathway (SMP00591); Candesartan Action Pathway (SMP00158); Captopril Action Pathway (SMP00146); Cilazapril Action Pathway (SMP00147); Cilazapril Metabolism Pathway (SMP00592); Enalapril Action Pathway (SMP00148); Enalapril Metabolism Pathway (SMP00593); Eprosartan Action Pathway (SMP00159); Forasartan Action Pathway (SMP00160); Fosinopril Action Pathway (SMP00149); Fosinopril Metabolism Pathway (SMP00594); Irbesartan Action Pathway (SMP00161); Lisinopril Action Pathway (SMP00150); Losartan Action Pathway (SMP00162); Moexipril Action Pathway (SMP00151); Moexipril Metabolism Pathway (SMP00595); Olmesartan Action Pathway (SMP00163); Perindopril Action Pathway (SMP00152); Quinapril Action Pathway (SMP00153); Quinapril Metabolism Pathway (SMP00596); Ramipril Action Pathway (SMP00154); Ramipril Metabolism Pathway (SMP00597); Rescinnamine Action Pathway (SMP00155); Spirapril Action Pathway (SMP00156); Spirapril Metabolism Pathway (SMP00598); Telmisartan Action Pathway (SMP00164); Temocapril Action Pathway (SMP00733); Temocapril Metabolism Pathway (SMP00732); Trandolapril Action Pathway (SMP00157); Trandolapril Metabolism Pathway (SMP00599); Valsartan Action Pathway (SMP00165)

Associated metabolites
Chloride ion; Angiotensin II; Zinc; Bradykinin; Lisinopril; Ramipril (PMID 11752352, 16398929, 11030016, 11929321); Fosinopril (PMID 11752352, 2836111, 11030016, 11329095); Trandolapril (PMID 11752352, 11030016, 11929321); Benazepril (PMID 11752352, 11929321); Enalapril (PMID 17618628, 11752352, 16424790, 15236580); Candoxatril (PMID 11300648, 16642666); Moexipril (PMID 11752352, 15286086, 7473177, 11929321); Perindopril (PMID 16370923, 19379059, 11752352, 11929321); Quinapril (PMID 11752352, 11817979, 3020249, 11929321); Rescinnamine (PMID 17139284, 17016423, 16431399, 11752352); Captopril (PMID 17618628, 20014331, 15236580, 11030016, 11929321, 16889963, 11752352); Cilazapril (PMID 10205231, 10398211, 10446934, 1382157, 1382161, 18423812, 11752352); Spirapril (PMID 11929321, 16126915, 20524801, 12613273, 11752352)

Gene Ontology
Component: cell part; membrane
Function: catalytic activity; hydrolase activity; exopeptidase activity; peptidyl-dipeptidase activity; peptidase activity; peptidase activity, acting on l-amino acid peptides; metallopeptidase activity
Process: metabolic process; protein metabolic process; macromolecule metabolic process; proteolysis

References
PMID 19159218, PMID 17924679, PMID 16335952, PMID 15534175, PMID 10391210, PMID 2849100, PMID 2547653, PMID 2554286, PMID 10319862, PMID 2558109, PMID 9642152, PMID 1649623, PMID 8755737, PMID 9013598, PMID 10769174, PMID 10969042, PMID 10924499, PMID 11076943, PMID 12386153, PMID 12459472, PMID 12542396, PMID 15151696, PMID 15671045, PMID 12540854, PMID 15236580, PMID 16476442, PMID 10099885, PMID 11551873, PMID 14694062, PMID 15277638, PMID 16116425